EC 7.4.2.9: ABC-type dipeptide transporter (BRENDA)

Protein:
- Escherichia coli, Lactococcus cremoris, Lactococcus cremoris MG1363, Helicobacter pylori, Helicobacter pylori 43504, Saccharolobus solfataricus, Salmonella enterica subsp. enterica serovar Typhimurium, Pseudomonas aeruginosa [Kuenzl 2018, Sanz 2001, Weinberg 2007, Elferink 2001, Abouhamad 1991, Pletzer 2014]
- TDE_1076 (Q73NS6), TDE_1075 (Q73NS7), TDE_1074 (Q73NS8), TDE_1073 (Q73NS9), TDE_1072 (Q73NT0); Treponema denticola, Treponema denticola ATCC 35405 [Asai 2018]

Natural substrates and products:
- ATP + H2O + a dipeptide-[dipeptide-binding protein][side 1] -> ADP + phosphate + a dipeptide[side 2] + [dipeptide-binding protein][side 1]; Escherichia coli, Lactococcus cremoris, Lactococcus cremoris MG1363, Treponema denticola, Treponema denticola ATCC 35405, Saccharolobus solfataricus, Salmonella enterica subsp. enterica serovar Typhimurium, Pseudomonas aeruginosa [Kuenzl 2018, Sanz 2001, Asai 2018, Elferink 2001, Abouhamad 1991, Pletzer 2014]
- ATP + H2O + a tripeptide-[tripeptide-binding protein][side 1] -> ADP + phosphate + a tripeptide[side 2] + [tripeptide-binding protein][side 1] (isoforms DppA2 and DppA4 have a higher tendency to utilize tripeptides as substrate); Pseudomonas aeruginosa [Pletzer 2014]

Substrates and products:
- dipeptides containing uncharged residues, either at the N- or C-terminal end, are better substrates than nonpolar and acidic ones; Pseudomonas aeruginosa [Pletzer 2014]
- no activity with NH4Cl; Pseudomonas aeruginosa [Pletzer 2014]
- the enzyme also functions as maltose and cellobiose transporter; Saccharolobus solfataricus [Elferink 2001]
- ATP + H2O + Gly-Gly-Gly-[tripeptide-binding protein][side 1] -> ADP + phosphate + Gly-Gly-Gly[side 2] + [tripeptide-binding protein][side 1]; Pseudomonas aeruginosa [Pletzer 2014]
- ATP + H2O + Gly-L-His-[dipeptide-binding protein][side 1] -> ADP + phosphate + Gly-L-His[side 2] + [dipeptide-binding protein][side 1]; Salmonella enterica subsp. enterica serovar Typhimurium, Escherichia coli [Abouhamad 1991]
- ATP + H2O + Gly-L-Leu-[dipeptide-binding protein][side 1] -> ADP + phosphate + Gly-L-Leu[side 2] + [dipeptide-binding protein][side 1]; Salmonella enterica subsp. enterica serovar Typhimurium, Escherichia coli [Abouhamad 1991]
- ATP + H2O + L-Ala-L-Ala-[dipeptide-binding protein][side 1] -> ADP + phosphate + L-Ala-L-Ala[side 2] + [dipeptide-binding protein][side 1]; Pseudomonas aeruginosa [Pletzer 2014]
- ATP + H2O + L-Ala-L-Ala-L-Ala-[ L-Ala-L-Ala-L-Ala-binding protein][side 1] -> ADP + phosphate + L-Ala-L-Ala-L-Ala[side 2] + [L-Ala-L-Ala-L-Ala-binding protein][side 1] (high-affinity substrate); Lactococcus cremoris, Lactococcus cremoris MG1363 [Sanz 2001]
- ATP + H2O + L-Ala-L-gamma-Glu-L-Leu-[L-Ala-L-gamma-Glu-L-Leu-binding protein][side 1] -> ADP + phosphate + L-Ala-L-gamma-Glu-L-Leu[side 2] + [L-Ala-L-gamma-Glu-L-Leu-binding protein][side 1]; Escherichia coli [Kuenzl 2018]
- ATP + H2O + L-Ala-L-gamma-Glu-L-Phe-L-Leu-[L-Ala-L-gamma-Glu-L-Phe-L-Leu-binding protein][side 1] -> ADP + phosphate + L-Ala-L-gamma-Glu-L-Phe-L-Leu[side 2] + [L-Ala-L-gamma-Glu-L-Phe-L-Leu-binding protein][side 1]; Escherichia coli [Kuenzl 2018]
- ATP + H2O + L-Ala-L-gamma-Glu-O-phospho-L-homoserine-[L-Ala-L-gamma-Glu-O-phospho-L-homoserine-binding protein][side 1] -> ADP + phosphate + L-Ala-L-gamma-Glu-O-phospho-L-homoserine[side 2] + [L-Ala-L-gamma-Glu-O-phospho-L-homoserine-binding protein][side 1]; Escherichia coli [Kuenzl 2018]
- ATP + H2O + L-Ala-L-gamma-Glu-O-phospho-L-serine-[L-Ala-L-gamma-Glu-O-phospho-L-serine-binding protein][side 1] -> ADP + phosphate + L-Ala-L-gamma-Glu-O-phospho-L-serine[side 2] + [L-Ala-L-gamma-Glu-O-phospho-L-serine-binding protein][side 1]; Escherichia coli [Kuenzl 2018]
- ATP + H2O + L-Ala-L-Gln-[dipeptide-binding protein][side 1] -> ADP + phosphate + L-Ala-L-Gln[side 2] + [dipeptide-binding protein][side 1]; Pseudomonas aeruginosa [Pletzer 2014]
- ATP + H2O + L-Ala-L-Ile-[L-Ala-L-Ile-binding protein][side 1] -> ADP + phosphate + L-Ala-L-Ile[side 2] + [L-Ala-L-Ile-binding protein][side 1]; Helicobacter pylori, Helicobacter pylori 43504 [Weinberg 2007]
- ATP + H2O + L-Ala-L-Lys-[L-Ala-L-Lys-binding protein][side 1] -> ADP + phosphate + L-Ala-L-Lys[side 2] + [L-Ala-L-Lys-binding protein][side 1]; Helicobacter pylori, Helicobacter pylori 43504 [Weinberg 2007]
- ATP + H2O + L-Ala-L-Phe-[dipeptide-binding protein][side 1] -> ADP + phosphate + L-Ala-L-Phe[side 2] + [dipeptide-binding protein][side 1]; Pseudomonas aeruginosa [Pletzer 2014]
- ATP + H2O + L-Arg-L-Arg-[L-Arg-L-Arg-binding protein][side 1] -> ADP + phosphate + L-Arg-L-Arg[side 2] + [L-Arg-L-Arg-binding protein][side 1] (high-affinity substrate); Lactococcus cremoris, Lactococcus cremoris MG1363 [Sanz 2001]
- ATP + H2O + L-Arg-L-Ile-[L-Arg-L-Ile-binding protein][side 1] -> ADP + phosphate + L-Arg-L-Ile[side 2] + [L-Arg-L-Ile-binding protein][side 1]; Helicobacter pylori, Helicobacter pylori 43504 [Weinberg 2007]
- ATP + H2O + L-Arg-L-Val-L-Tyr-L-Ile-L-His-L-Pro-L-Phe-L-His-L-Leu-[ L-Arg-L-Val-L-Tyr-L-Ile-L-His-L-Pro-L-Phe-L-His-L-Leu-binding protein][side 1] -> ADP + phosphate + L-Arg-L-Val-L-Tyr-L-Ile-L-His-L-Pro-L-Phe-L-His-L-Leu[side 2] + [L-Arg-L-Val-L-Tyr-L-Ile-L-His-L-Pro-L-Phe-L-His-L-Leu-binding protein][side 1]; Helicobacter pylori, Helicobacter pylori 43504 [Weinberg 2007]
- ATP + H2O + L-His-Gly-[L-His-Gly-binding protein][side 1] -> ADP + phosphate + L-His-Gly[side 2] + [L-His-Gly-binding protein][side 1] (low-affinity substrate); Lactococcus cremoris, Lactococcus cremoris MG1363 [Sanz 2001]
- ATP + H2O + L-His-L-Ala[dipeptide-binding protein][side 1] -> ADP + phosphate + L-His-L-Ala[side 2] + [dipeptide-binding protein][side 1]; Salmonella enterica subsp. enterica serovar Typhimurium, Escherichia coli [Abouhamad 1991]
- ATP + H2O + L-Ile-L-Ser-[L-Ile-L-Ser-binding protein][side 1] -> ADP + phosphate + L-Ile-L-Ser[side 2] + [L-Ile-L-Ser-binding protein][side 1]; Helicobacter pylori, Helicobacter pylori 43504 [Weinberg 2007]
- ATP + H2O + L-Ile-L-Trp-L-Val-L-Asn-[L-Ile-L-Trp-L-Val-L-Asn-binding protein][side 1] -> ADP + phosphate + L-Ile-L-Trp-L-Val-L-Asn[side 2] + [L-Ile-L-Trp-L-Val-L-Asn-binding protein][side 1]; Helicobacter pylori [Weinberg 2007]
- ATP + H2O + L-Leu-Gly-[dipeptide-binding protein][side 1] -> ADP + phosphate + L-Leu-Gly[side 2] + [dipeptide-binding protein][side 1]; Salmonella enterica subsp. enterica serovar Typhimurium, Escherichia coli [Abouhamad 1991]
- ATP + H2O + L-Leu-L-Leu-[L-Leu-L-Leu-binding protein][side 1] -> ADP + phosphate + L-Leu-L-Leu[side 2] + [L-Leu-L-Leu-binding protein][side 1] (high-affinity substrate); Lactococcus cremoris [Sanz 2001]
- ATP + H2O + L-Leu-L-Leu-L-Leu-[L-Leu-L-Leu-L-Leu-binding protein][side 1] -> ADP + phosphate + L-Leu-L-Leu-L-Leu[side 2] + [L-Leu-L-Leu-L-Leu-binding protein][side 1] (high-affinity substrate); Lactococcus cremoris, Lactococcus cremoris MG1363 [Sanz 2001]
- ATP + H2O + L-Leu-L-Val-[dipeptide-binding protein][side 1] -> ADP + phosphate + L-Leu-L-Val[side 2] + [dipeptide-binding protein][side 1]; Salmonella enterica subsp. enterica serovar Typhimurium, Escherichia coli [Abouhamad 1991]
- ATP + H2O + L-Lys-L-Ile-[L-Lys-L-Ile-binding protein][side 1] -> ADP + phosphate + L-Lys-L-Ile[side 2] + [L-Lys-L-Ile-binding protein][side 1]; Helicobacter pylori [Weinberg 2007]
- ATP + H2O + L-Phe-L-Ile-[L-Phe-L-Ile-binding protein][side 1] -> ADP + phosphate + L-Phe-L-Ile[side 2] + [L-Phe-L-Ile-binding protein][side 1]; Helicobacter pylori [Weinberg 2007]
- ATP + H2O + L-Phe-L-Pro-[dipeptide-binding protein][side 1] -> ADP + phosphate + L-Phe-L-Pro[side 2] + [dipeptide-binding protein][side 1]; Pseudomonas aeruginosa [Pletzer 2014]
- ATP + H2O + L-Phe-L-Val-[dipeptide-binding protein][side 1] -> ADP + phosphate + L-Phe-L-Val[side 2] + [dipeptide-binding protein][side 1]; Pseudomonas aeruginosa [Pletzer 2014]
- ATP + H2O + L-Pro-Gly-[dipeptide-binding protein][side 1] -> ADP + phosphate + L-Pro-Gly[side 2] + [dipeptide-binding protein][side 1]; Salmonella enterica subsp. enterica serovar Typhimurium, Escherichia coli, Pseudomonas aeruginosa [Abouhamad 1991, Pletzer 2014]
- ATP + H2O + L-Pro-L-Leu-[dipeptide-binding protein][side 1] -> ADP + phosphate + L-Pro-L-Leu[side 2] + [dipeptide-binding protein][side 1]; Pseudomonas aeruginosa [Pletzer 2014]
- ATP + H2O + L-Pro-L-Val-[dipeptide-binding protein][side 1] -> ADP + phosphate + L-Pro-L-Val[side 2] + [dipeptide-binding protein][side 1]; Salmonella enterica subsp. enterica serovar Typhimurium, Escherichia coli [Abouhamad 1991]
- ATP + H2O + L-Thr-L-Gln-[dipeptide-binding protein][side 1] -> ADP + phosphate + L-Thr-L-Gln[side 2] + [dipeptide-binding protein][side 1]; Pseudomonas aeruginosa [Pletzer 2014]
- ATP + H2O + L-Val-L-Ile-[L-Val-L-Ile-binding protein][side 1] -> ADP + phosphate + L-Val-L-Ile[side 2] + [L-Val-L-Ile-binding protein][side 1]; Helicobacter pylori [Weinberg 2007]
- ATP + H2O + L-Val-L-Trp-L-Ile-[L-Val-L-Trp-L-Ile-binding protein][side 1] -> ADP + phosphate + L-Val-L-Trp-L-Ile[side 2] + [L-Val-L-Trp-L-Ile-binding protein][side 1]; Helicobacter pylori [Weinberg 2007]
- ATP + H2O + L-Val-L-Tyr-L-Ile-L-His-L-Pro-L-Phe-[L-Val-L-Tyr-L-Ile-L-His-L-Pro-L-Phe-binding protein][side 1] -> ADP + phosphate + L-Val-L-Tyr-L-Ile-L-His-L-Pro-L-Phe[side 2] + [L-Val-L-Tyr-L-Ile-L-His-L-Pro-L-Phe-binding protein][side 1]; Helicobacter pylori [Weinberg 2007]
- ATP + H2O + L-Val-L-Val-[L-Val-L-Val-binding protein][side 1] -> ADP + phosphate + L-Val-L-Val[side 2] + [L-Val-L-Val-binding protein][side 1] (high-affinity substrate); Lactococcus cremoris [Sanz 2001]
- ATP + H2O + L-Val-L-Val-L-Val-[L-Val-L-Val-L-Val-binding protein][side 1] -> ADP + phosphate + L-Val-L-Val-L-Val[side 2] + [L-Val-L-Val-L-Val-binding protein][side 1] (high-affinity substrate); Lactococcus cremoris [Sanz 2001]
- ATP + H2O + phaseolotoxin-[tripeptide-binding protein][side 1] -> ADP + phosphate + phaseolotoxin[side 2] + [tripeptide-binding protein][side 1]; Pseudomonas aeruginosa [Pletzer 2014]

KM:
- 0.1451 mM for L-Ala-L-gamma-Glu-L-Leu-[L-Ala-L-gamma-Glu-L-Leu-binding protein][side 1] (at pH 7.0 and 37°C); Escherichia coli [Kuenzl 2018]
- 1.335 mM for L-Ala-L-gamma-Glu-L-Phe-L-Leu-[L-Ala-L-gamma-Glu-L-Phe-L-Leu-binding protein][side 1] (at pH 7.0 and 37°C); Escherichia coli [Kuenzl 2018]

kcat:
- 24.4 s-1 for L-Ala-L-gamma-Glu-L-Leu-[L-Ala-L-gamma-Glu-L-Leu-binding protein][side 1] (at pH 7.0 and 37°C); Escherichia coli [Kuenzl 2018]
- 8.31 s-1 for L-Ala-L-gamma-Glu-L-Phe-L-Leu-[L-Ala-L-gamma-Glu-L-Phe-L-Leu-binding protein][side 1] (at pH 7.0 and 37°C); Escherichia coli [Kuenzl 2018]

kcat/KM:
- 168 mM-1 s-1 for L-Ala-L-gamma-Glu-L-Leu-[L-Ala-L-gamma-Glu-L-Leu-binding protein][side 1] (at pH 7.0 and 37°C); Escherichia coli [Kuenzl 2018]
- 6.22 mM-1 s-1 for L-Ala-L-gamma-Glu-L-Phe-L-Leu-[L-Ala-L-gamma-Glu-L-Phe-L-Leu-binding protein][side 1] (at pH 7.0 and 37°C); Escherichia coli [Kuenzl 2018]

Function:
- metabolism (the enzyme is responsible for the initial binding of peptides in the periplasmic space); Escherichia coli [Kuenzl 2018]

Expression:
- down-regulated (DppA expression is repressed by tri-leucine and tri-valine); Lactococcus cremoris [Sanz 2001]

Localisation:
- cytoplasmic membrane; Escherichia coli [Kuenzl 2018]
- periplasm; Salmonella enterica subsp. enterica serovar Typhimurium, Escherichia coli, Pseudomonas aeruginosa [Abouhamad 1991, Pletzer 2014]

Subunits:
- x * 57700, calculated from amino acid sequence; Lactococcus cremoris [Sanz 2001]

Thermal stability:
- 70.5 °C (melting temperature of unbound wild type enzyme); Escherichia coli [Kuenzl 2018]

Cloning:
- expressed in Escherichia coli BL21(DE3) cells; Escherichia coli [Kuenzl 2018]

Purification:
- Ni-NTA column chromatography; Escherichia coli [Kuenzl 2018]

Names used:
- ABC-type dipeptide/oligopeptide/nickel transport system; Treponema denticola [Asai 2018]
- binding-protein-dependent ABC transporter for dipeptides; Lactococcus cremoris [Sanz 2001]
- CbtA; Saccharolobus solfataricus [Elferink 2001]
- cellobiose-binding protein; Saccharolobus solfataricus [Elferink 2001]
- dipeptide permease; Salmonella enterica subsp. enterica serovar Typhimurium, Escherichia coli [Abouhamad 1991]
- dipeptide permease A; Escherichia coli [Kuenzl 2018]
- dipeptide transport system; Helicobacter pylori [Weinberg 2007]
- DPP; Lactococcus cremoris, Salmonella enterica subsp. enterica serovar Typhimurium, Escherichia coli [Sanz 2001, Abouhamad 1991]
- DppA; Escherichia coli, Lactococcus cremoris, Salmonella enterica subsp. enterica serovar Typhimurium [Kuenzl 2018, Sanz 2001, Abouhamad 1991]
- DppA (substrate-binding domain of ABC-type dipeptide/oligopeptide/nickel transport system); Treponema denticola [Asai 2018]
- DppA (the gene encodes a periplasmic dipeptide-binding protein required for dipeptide transport and chemotaxis); Salmonella enterica subsp. enterica serovar Typhimurium, Escherichia coli [Abouhamad 1991]
- DppA1; Pseudomonas aeruginosa [Pletzer 2014]
- DppA2; Pseudomonas aeruginosa [Pletzer 2014]
- DppA3; Pseudomonas aeruginosa [Pletzer 2014]
- DppA4; Pseudomonas aeruginosa [Pletzer 2014]
- DppA5; Pseudomonas aeruginosa [Pletzer 2014]
- dppABCDF; Helicobacter pylori [Weinberg 2007]
- dppB (permease component of ABC-type dipeptide/oligopeptide/nickel transport system); Treponema denticola [Asai 2018]
- DppBCDF; Pseudomonas aeruginosa [Pletzer 2014]
- DppBCDF permease; Pseudomonas aeruginosa [Pletzer 2014]
- dppC (permease component of ABC-type dipeptide/oligopeptide/nickel transport system); Treponema denticola [Asai 2018]
- dppD (ATPase component of ABC-type dipeptide/oligopeptide/nickel transport system); Treponema denticola [Asai 2018]
- dppF (ATPase component of ABC-type dipeptide/oligopeptide/nickel transport system); Treponema denticola [Asai 2018]
- oligo/dipeptide transporter; Saccharolobus solfataricus [Elferink 2001]
- TDE_1072 (gene name, substrate-binding domain of ABC-type dipeptide/oligopeptide/nickel transport system); Treponema denticola [Asai 2018]
- TDE_1073 (gene name, permease component of ABC-type dipeptide/oligopeptide/nickel transport system); Treponema denticola [Asai 2018]
- TDE_1074 (gene name, permease component of ABC-type dipeptide/oligopeptide/nickel transport system); Treponema denticola [Asai 2018]
- TDE_1075 (gene name, ATPase component of ABC-type dipeptide/oligopeptide/nickel transport system); Treponema denticola [Asai 2018]
- TDE_1076 (gene name, ATPase component of ABC-type dipeptide/oligopeptide/nickel transport system); Treponema denticola [Asai 2018]

References:
[Kuenzl 2018] Kuenzl, T.; Li-Blatter, X.; Srivastava, P.; Herdewijn, P.; Sharpe, T.; Panke, S. Mutant variants of the substrate-binding protein DppA from Escherichia coli enhance growth on nonstandard gamma-glutamyl amide-containing peptides (2018), Appl. Environ. Microbiol., 84, e00340-18 .
[Sanz 2001] Sanz, Y.; Lanfermeijer, F.C.; Renault, P.; Bolotin, A.; Konings, W.N.; Poolman, B. Genetic and functional characterization of dpp genes encoding a dipeptide transport system in Lactococcus lactis (2001), Arch. Microbiol., 175, 334-343 .
[Weinberg 2007] Weinberg, M.V.; Maier, R.J. Peptide transport in Helicobacter pylori roles of Dpp and Opp systems and evidence for additional peptide transporters (2007), J. Bacteriol., 189, 3392-3402 .
[Asai 2018] Asai, T.; Okamoto-Shibayama, K.; Kikuchi, Y.; Ishihara, K. Characterization of a novel potential peptide import system in Treponema denticola (2018), Microb. Pathog., 123, 467-472 .
[Elferink 2001] Elferink, M.G.; Albers, S.V.; Konings, W.N.; Driessen, A.J. Sugar transport in Sulfolobus solfataricus is mediated by two families of binding protein-dependent ABC transporters (2001), Mol. Microbiol., 39, 1494-1503 .
[Abouhamad 1991] Abouhamad, W.; Manson, M.; Gibson, M.; Higgins, C. Peptide transport and chemotaxis in Escherichia coli and Salmonella typhimurium characterization of the dipeptide permease (Dpp) and the dipeptide-binding protein (1991), Mol. Microbiol., 5, 1035-1047 .
[Pletzer 2014] Pletzer, D.; Lafon, C.; Braun, Y.; Koehler, T.; Page, M.G.; Mourez, M.; Weingart, H. High-throughput screening of dipeptide utilization mediated by the ABC transporter DppBCDF and its substrate-binding proteins DppA1-A5 in Pseudomonas aeruginosa (2014), PLoS ONE, 9, e111311 .